XKR9 (Homo sapiens): relations recorded in Comparative Toxicogenomics Database
Pathway Commons computed the links between genes from records about chemicals. Many just mean that two genes share a chemical or a treatment in the cited papers.

XKR9 is affected by CGP 52608 [PMID 28238834]; N(alpha)-methyl-L-tryptophan [PMID 31054353]; S-(1,2-dichlorovinyl)-L-cysteine [PMID 35811015]; aflatoxin B1 [PMID 27153756]; aflatoxin M1 [PMID 30928695]; benzo[a]pyrene [PMID 27901495]; butanal [PMID 26079696]; cadmium atom [PMID 24376830]; sodium arsenite [PMID 34032870, 37682722].
XKR9 is in a complex with RORA.